Organism: Bacillus cereus (strain ATCC 10987 / NRS 248)

Sub-pathway: D-ribose 5-phosphate from beta-D-ribopyranose
Step 1 of 2: D-ribose pyranase, gene rbsD (BCE_0734), UniProt Q73DH8, EC 5.4.99.62
  beta-D-ribopyranose = beta-D-ribofuranose [RHEA:25432]
  Location: Cytoplasm
  Evidence for the pathway: by sequence model

Pathway: D-ribose degradation (carbohydrate metabolism) in Bacillus cereus (strain ATCC 10987 / NRS 248).
